Level of organisation: Molecular
Cell type: cell
Component: process cytochrome-c oxidase activity (GO:0004129), object mitochondrion (GO:0005739), action decreased
Downstream events: Increase, Cell death
Taxa (evidence): rodents (high), humans (high)
Life stages: All life stages (high)
Sex: Unspecific (high)

Name: Inhibition, cytochrome oxidase
Key event 1840, AOP-Wiki

Part of:
- Cytochrome oxidase inhibition leading to increased nasal lesions (AOP 368, as molecular initiating event)
- Inhibition, cytochrome oxidase leads to Increased, pulmonary edema (AOP 573, as molecular initiating event)
- Inhibition, cytochrome oxidase leads to Loss of olfactory function (AOP 574, as molecular initiating event)

How it works:
Cytochrome oxidase is an enzyme involved in the electron transport chain in generating adenosine triphosphate (ATP) in mitochondria as complex IV (Ricci et al. 2003; Kann and Kovacs 2007). Cytochrome oxidase is multimeric with many subunits (13 in mammals; 12 in some other organisms; Castresana et al. 1994; Barrientos et al. 2002). Inhibition of cytochrome oxidase leads to loss of mitochondrial energy production (Ricci et al. 2003; Liang et al. 2006).

How it is measured or detected:
Inhibition of cytochrome oxidase is measured by spectrophotometry (Miro et al. 1998), histochemistry (Melendez-Ferro et al. 2013), and commercially available enzyme assays (e.g., Sigma-Aldrich CYTOCOX1; Abcam ab239711; Abnova KA6690). Mention of trade names or commercial products does not constitute endorsement or recommendation for use.

Taxonomic applicability:
Life Stage: Applies to all life stages.
Sex: Applies to both males and females.
Taxonomic: Primarily studied in humans and laboratory rodents. Plausible for all eukaryotes, as well as some bacteria and archaea (Castresana et al. 1994).

References:
Barrientos, A., Barros, M.H., Valnot, I., Rotig, A., Rustin, P., and Tzagoloff, A. Cytochrome oxidase in health and disease. Gene. 286(1):53-63.
Castresana, J., Lubben, M., Saraste, M., and Higgins, D.G. 1994. Evolution of cytochrome oxidase, an enzyme older than atmospheric oxygen. The EMBO Journal. 13 (11): 2516–2525.
Kann, O. and Kovacs R. 2007. Mitochondria and neuronal activity. American Journal of Physiology - Cell Physiology 292(2): C641–C657.
Liang, H.L., Whelan, H.T., Eells, J.T., Meng, H., Buchmann, E., Lerch-Gaggl, A., and Wong-Riley, M. 2006. Photobiomodulation partially rescues visual cortical neurons from cyanide-induced apoptosis. Neuroscience. 139(2): 639–649.
Melendez-Ferro, M., Rice, M.W., Roberts, R.C., and Perez-Costas, E. 2013. An accurate method for the quantification of cytochrome C oxidase in tissue sections. Journal of Neuroscience Methods. 214(2): 156-162.
Miro, O., Cardellach, F., Barrientos, A., Casademont, J., Rotig, A., and Rustin, P. 1998. Cytochrome c oxidase assay in minute amounts of human skeletal muscle using single wavelength spectrophotometers. Journal of Neuroscience Methods 80: 107–111.
Ricci, J.E., Waterhouse, N., Green, D.R. 2003. Mitochondrial functions during cell death, a complex (I-V) dilemma. Cell Death and Differentiation 10(5): 488–492.
NOTE: Italics indicate edits from John Frisch March 2025. A full list of updates can be found in the Change Log on the View History page.